Caption: Under aerobic conditions, tumour cells rapidly generate ATP through glycolysis, enhancing their anti-apoptotic characteristics. Specifically, ANXA2, upon phosphorylation by Src, promotes the phosphorylation of the AKT/mTOR signalling pathway, thereby regulating aerobic glycolysis. This action reduces the production of reactive oxygen species (ROS) and modulates the transcription of apoptosis-related genes. Moreover, the lactate produced from aerobic glycolysis can enter the mitochondria, activating the electron transport chain and promoting oxidative phosphorylation, which increases the generation of NAD+. This process helps sustain oxidative phosphorylation, further supporting the survival of tumour cells
Paper: ANXA2 in cancer: aberrant regulation of tumour cell apoptosis and its immune interactions. Le Huang, et al. Cell Death Discov. 2025;11(NA). PMC12000292, F3
Pathway figure: ANXA2 inhibits apoptosis by promoting aerobic glycolysis in tumour cells
